Relations of Homo sapiens pantetheine in Recon X, through Pathway Commons
The pairs below are inferred automatically from reactions and complexes. Any citations are for those, not for the pair itself.

pantetheine is produced from N-[(R)-pantothenoyl]-L-cysteinate [PMID 13163064]; pantetheine 4'-phosphate(2-) [PMID 11923312, 13163064, 15105273, 15659606].
pantetheine is used to produce N-[(R)-pantothenoyl]-L-cysteinate [PMID 13163064]; cysteaminium [PMID 8934567, 10567687, 11491533, 22155241, 25478849, 32234503]; pantetheine 4'-phosphate(2-) [PMID 13163064, 15105273, 15659606]; pantothenic acid [PMID 10567687, 11491533].
pantetheine reacts with carbon dioxide [PMID 13163064].